Anapc10 (MGI:MGI:1916249)
GO-CAM causal activity model. Organism: Mus musculus.

Other statements:
- Anapc10 (located in cytoplasm (part of spermatocyte)) [direct assay: PMID 22190705]
- Anapc10 (located in cytoplasm (part of spermatogonium)) [direct assay: PMID 22190705]